EC 3.4.22.69, SARS coronavirus main proteinase (SABIO-RK enzyme)
Other names: 3cLpro; 3C-like protease; coronavirus 3C-like protease; Mpro; SARS 3C-like protease; SARS coronavirus 3CL protease; SARS coronavirus main peptidase; SARS coronavirus main protease; SARS-CoV 3CLpro enzyme; SARS-CoV main protease; SARS-CoV Mpro; severe acute respiratory syndrome coronavirus main protease
Class: Hydrolases > Acting on peptide bonds (peptide hydrolases) > Cysteine endopeptidases

Reactions measured:
- H2O + Dabcyl-KTSAVLQSGFRKM-Edans <-> SGFRKM-Edans + Dabcyl-KTSAVLQ
- H2O + Thr-Ser-Ala-Val-Leu-Gln-4-nitroanilide <-> 4-Nitroaniline + Thr-Ser-Ala-Val-Leu-Gln
- H2O + Dabcyl-KTSAVLQSGFRKME-Edans <-> Dabcyl-KTSAVLQ + SGFRKME-Edans
- 2 3CLpro <-> 3CLpro-dimer
- H2O + 5-FAM-TSATLQSGFRK(QXL520)-NH2 <-> 5-FAM-TSATLQ + SGFRK(QXL520)-NH2
- 3CLpro + 8-Trifluoromethyladenine <-> Enzyme-inhibitor complex
- H2O + Dabcyl-KNSTLQSGLRKE-Edans <-> SGLRKE-Edans + Dabcyl-KNSTLQ
- H2O + MCA-AVLQSGFR-Lys(Dnp)-Lys-NH2 <-> SGFR-Lys(Dnp)-Lys-NH2 + MCA-AVLQ
- H2O + 2-Aminobenzoyl-SVTLQSG-Tyr(NO2)-R <-> SG-Tyr(NO2)-R + 2-Aminobenzoyl-SVTLQ
- H2O + (HiLyteFluor488)-ESATLQSGLRKAK-(QXL520)-NH2 <-> SGLRKAK-(QXL520)-NH2 + (HiLyteFluor488)-ESATLQ
- H2O + NMA-TSAVLQSGFRK(DNP)-NH2 <-> SGFRK(DNP)-NH2 + NMA-TSAVLQ
- H2O + ABZ-SAVLQSGFRK(DNP)-NH2 <-> SGFRK(DNP)-NH2 + ABZ-SAVLQ
- H2O + ABZ-VLQSGFRK(DNP)-NH2 <-> SGFRK(DNP)-NH2 + ABZ-VLQ
- H2O + ABZ-LQSGFRK(DNP)-NH2 <-> 2-Aminobenzoyl-LQ + SGFRK(DNP)-NH2
- H2O + ABZ-QTSITSAVLQSGFRK(DNP)-NH2 <-> SGFRK(DNP)-NH2 + ABZ-QTSITSAVLQ
- H2O + ABZ-LYQPPQTSITSAVLQSGFRK(DNP)-NH2 <-> SGFRK(DNP)-NH2 + ABZ-LYQPPQTSITSAVLQ
- H2O + ABZ-SGADVLYQPPQTSITSAVLQSGFRK(DNP)-NH2 <-> SGFRK(DNP)-NH2 + ABZ-SGADVLYQPPQTSITSAVLQ
- H2O + ABZ-SAVLQSGK(DNP)-NH2 <-> ABZ-SAVLQ + SGK(DNP)-NH2
- H2O + ABZ-SAVLQSGFRKMAK(DNP)-NH2 <-> ABZ-SAVLQ + SGFRKMAK(DNP)-NH2
- H2O + ABZ-SAVLQSGFRKMAFPSGK(DNP)-NH2 <-> ABZ-SAVLQ + SGFRKMAFPSGK(DNP)-NH2
- H2O + 2-Aminobenzoyl-TSAVLQSGFRK-2,4-dinitrophenyl amide <-> SGFRK-2,4-dinitrophenyl amide + 2-Aminobenzoyl-TSAVLQ
- H2O + H-TSAVLQSGFRK-NH2 <-> H-SGFRK-NH2 + H-TSAVLQ-OH
- H2O + SAVLQMGFRK <-> MGFRK + SAVLQ
- H2O + (Ala-Arg-Leu-Gln-NH)2-Rhodamine <-> (Ala-Arg-Leu-Gln-NH) + (Ala-Arg-Leu-Gln-NH)-Rhodamine
- H2O + SWTSAVLQSGFRKWA <-> SGFRKWA + SWTSAVLQ
- H2O + (CAL Flour Red 610)-Thr-Ser-Ala-Val-Leu-Gln-Ser-Gly-Phe-Arg-(BHQ-1) <-> Ser-Gly-Phe-Arg-(BHQ-1) + (CAL Flour Red 610)-Thr-Ser-Ala-Val-Leu-Gln
- H2O + ABZ-Thr-Ser-Ala-Val-Leu-Gln-Ser-Gly-Phe-Arg-Tyr(NO2)Gly-NH2 <-> 2-Aminobenzoyl-TSAVLQ + Ser-Gly-Phe-Arg-Tyr(NO2)Gly-NH2
- H2O + SITSAVLQSGFRKMA <-> SGFRKMA + SITSAVLQ
- H2O + VSYGSTLQAGLRKMA <-> AGLRKMA + VSYGSTLQ
- H2O + H-KVATVQSKMSD-NH2 <-> H-SKMSD-NH2 + H-KVATVQ-OH
- H2O + H-GPFVDRQTAQAAGTDT-NH2 <-> H-TAQAAGTDT-NH2 + H-GPFVDRQ-OH
- H2O + Tamra-SITSAVLQSGFRKMAK-Dabcyl <-> SGFRKMAK-Dabcyl + Tamra-SITSAVLQ
- H2O + SITSAVLQ-pNA <-> 4-Nitroaniline + SITSAVLQ
- H2O + SITSAVLQ-pNP <-> p-Nitrophenol + SITSAVLQ
- Quercetin 3-O-beta-D-galactoside + 3CLpro <-> Enzyme-inhibitor complex
- H2O + Acetyl-Thr-Ser-Thr-Lys-Leu-Gln-7-amino-4-carbamoyl-coumarin <-> Acetyl-Thr-Ser-Thr-Lys-Leu-Gln + 7-Amino-4-carbamoyl-coumarin